Pathway figure: Proposed biosynthesis of MAAs via the shikimate pathway
Paper: Mycosporine-Like Amino Acids from Coral Dinoflagellates. Nedeljka N. Rosic, et al. Appl Environ Microbiol. 2011 Dec;77(24):8478-8486. PMC3233105, F2

Caption: Proposed biosynthesis of MAAs via the shikimate pathway. The broken line represents the putative biosynthetic route of MAA synthesis, while 4-deoxygadusol (4-DG) acts as a direct MAA precursor (modified from references and the with permission of the publishers). Some MAAs (indicated by a black star) have been detected in symbiotic dinoflagellates (), while more MAA products (indicated by white stars) have been found in reef-building corals such as Stylophora pistillata (). PEP, phosphoenolpyruvate; DAHP, 3-deoxy-d-arabino-heptulosonate-7-phosphate; EPSP, 5-enolpyruvylshikimate-3-phosphate; ± Glycine, in the presence or absence of glycine.
